TACR2: innate immunity interactions
Curated in InnateDB. Organism: Homo sapiens.

GPRASP1 interacts with TACR2 (physical association). pull down, PMID 15452121
SNX1 interacts with TACR2 (physical association). pull down, PMID 15452121